Pathway figure: Chromatin Ubiquitination Guides DNA Double Strand Break Signaling and Repair
Paper: Chromatin Ubiquitination Guides DNA Double Strand Break Signaling and Repair. Ksenia G. Kolobynina, et al. Front Cell Dev Biol. 2022;10:928113. PMC9294282, F3
Candidate Homo sapiens genes, from OCR of the figure and alias matching: APC, RNF8, RNF168, LIG4, XRCC4, RIF1, FBXW7, KEAP1, UHRF1, BRCA2, PALB2, BRCA1, RNF138, RNF4, RFWD3, USP11, RAD51, EXO1
Candidate Mus musculus genes, from OCR of the figure and alias matching: H1, Apc, Rnf8, Rnf168, H2, Lig4, Xrcc4, Rif1, Fbxw7, Keap1, Uhrf1, Brca2, Palb2, Brca1, Rnf138, Rnf4, Rfwd3, Usp11, Rad51, Exo1

Caption: Ubiquitination in DSB repair pathway choice. Open DNA ends are rapidly recognized by the Ku70/80 heterodimer. The choice between NHEJ and HR at the DSB is controlled by the competition between 53BP1 and BRCA1. In a NHEJ-permissive environment, 53BP1 builds a complex via ATM in a phosphorylation-dependent manner with its binding partners RIF1 and PTIP. The 53BP1-PTIP-RIF1 complex prevents recruitment of BRCA1 to the break and, therefore, antagonizes HR. The E3 ubiquitin ligase KEAP1 ubiquitinates PALB2 at the BRCA1 binding site and prevents assembling of the BRCA1-BRCA2-PALB2 complex, thus, promoting NHEJ. This process is balanced by the DUB USP11 and controlled by the cell cycle. BRCA1 antagonizes NHEJ by impairing retention of RIF1 at DSB sites in a CtIP- or UHRF1-dependent manner. Ubiquitin-dependent degradation of CtIP by the APC/C in NHEJ prevents resection process, in contrast to HR, where CtIP is not degraded but phosphorylated by the CDKs. The RNF8-RNF168-mediated ubiquitination on chromatin provides a binding platform for both 53BP1 and BRCA1. Later RNF8 also ubiquitinates Ku70/80 to facilitate its proteasomal degradation and removal from the broken DNA ends. In a HR-permissive environment the E3 ubiquitin ligase RNF138 ubiquitinates Ku to remove it from DSB much earlier compared to NHEJ, allowing end-resection factors to gain access to the deprotected ends. RNF138 also ubiquitinates CtIP, enhancing its retention on damaged chromatin. At the later steps of NHEJ the ligation of broken ends promoted by FBXW7 that recognizes phosphorylated XRRC4 and subsequently ubiquitinates it. In contrast during the later steps of HR, RPA SUMOylation-guided ubiquitination by RNF4 promotes RPA turnover and RAD51 recruitment. Multi-site ubiquitination of RPA by the ubiquitin ligases RFWD3 and PRP19 also facilitates HR.
